Sulfate assimilation in Cavia porcellus (Guinea pig)

Class: Sulfur metabolism

Member: Bifunctional 3'-phosphoadenosine 5'-phosphosulfate synthase 1, gene PAPSS1, UniProt O54820, EC 2.7.7.4, 2.7.1.25
  sulfate + ATP + H(+) = adenosine 5'-phosphosulfate + diphosphate [RHEA:18133]
  adenosine 5'-phosphosulfate + ATP = 3'-phosphoadenylyl sulfate + ADP + H(+) [RHEA:24152]
  Function: Bifunctional enzyme with both ATP sulfurylase and APS kinase activity, which mediates two steps in the sulfate activation pathway. The first step is the transfer of a sulfate group to ATP to yield adenosine 5'-phosphosulfate (APS), and the second step is the transfer of a phosphate group from ATP to APS yielding 3'-phosphoadenylylsulfate (PAPS: activated sulfate donor used by sulfotransferase). In mammals, PAPS is the sole source of sulfate; APS appears to be only an intermediate in the sulfate-activation pathway. Required for normal biosynthesis of sulfated L-selectin ligands in endothelial cells.
  Evidence for the pathway: by similarity
